Biotin biosynthesis in Caulobacter vibrioides (strain ATCC 19089 / CIP 103742 / CB 15) (Caulobacter crescentus)

Class: Cofactor biosynthesis

Member: Putative 8-amino-7-oxononanoate synthase, gene bioF (CC_1576), UniProt Q9A7Z1, EC 2.3.1.47
  6-carboxyhexanoyl-[ACP] + L-alanine + H(+) = (8S)-8-amino-7-oxononanoate + holo-[ACP] + CO2 [RHEA:42288]
  Cofactors: pyridoxal 5'-phosphate
  Function: Catalyzes the decarboxylative condensation of pimeloyl-[acyl-carrier protein] and L-alanine to produce 8-amino-7-oxononanoate (AON), [acyl-carrier protein], and carbon dioxide.

Sub-pathway: biotin from 7,8-diaminononanoate
Step 1 of 2: ATP-dependent dethiobiotin synthetase BioD, gene bioD (CC_1575), UniProt Q9A7Z2, EC 6.3.3.3
  (7R,8S)-7,8-diammoniononanoate + CO2 + ATP = (4R,5S)-dethiobiotin + ADP + phosphate + 3 H(+) [RHEA:15805]
  Cofactors: Mg(2+)
  Location: Cytoplasm
  Evidence for the pathway: by sequence model
Step 2 of 2: Biotin synthase, gene bioB (CC_3521), UniProt Q9A2N5, EC 2.8.1.6
  (4R,5S)-dethiobiotin + (sulfur carrier)-SH + 2 reduced [2Fe-2S]-[ferredoxin] + 2 S-adenosyl-L-methionine = (sulfur carrier)-H + biotin + 2 5'-deoxyadenosine + 2 L-methionine + 2 oxidized [2Fe-2S]-[ferredoxin] [RHEA:22060]
  Cofactors: [4Fe-4S] cluster, [2Fe-2S] cluster
  Function: Catalyzes the conversion of dethiobiotin (DTB) to biotin by the insertion of a sulfur atom into dethiobiotin via a radical-based mechanism.
  Evidence for the pathway: by sequence model
